Organism: Homo sapiens

Regulation collected from pathway and interaction resources:
1. Binding partners, no direction known: CBS [HINT, HuRI; PMID 35914814]; SKIL [HPRD, SPIKE; PMID 15231748]; SNIP1 [HPRD, SPIKE; PMID 15231748]; SUMO1 [HINT, LMPID; PMID 16524884]

Intercellular roles and location: intracellular, transmembrane, transmembrane predicted

Target: ZMYM5
Identifier: Q9UJ78
Protein name: Zinc finger MYM-type protein 5